TRNA-queuosine biosynthesis in Afipia carboxidovorans (strain ATCC 49405 / DSM 1227 / KCTC 32145 / OM5) (Oligotropha carboxidovorans)

Class: tRNA modification

Member: S-adenosylmethionine:tRNA ribosyltransferase-isomerase, gene queA (OCAR_6228), UniProt B6JFC2, EC 2.4.99.17
  7-aminomethyl-7-carbaguanosine(34) in tRNA + S-adenosyl-L-methionine = epoxyqueuosine(34) in tRNA + adenine + L-methionine + 2 H(+) [RHEA:32155]
  Location: Cytoplasm
  Evidence for the pathway: by sequence model
